Type: protein
Organism: Homo sapiens

Targets:
- [this protein] is a component of B-WICH complex (complex). PMID 21559432
- [this protein] represses the expression of PRDX5 by transcriptional regulation (indirect). PMID 19229864

Regulator: DEK
Identifier: P35659
Protein name: Protein DEK